# Putative mitochondrial carnitine O-acetyltransferase (YAT1, YAR035W, UniProt P80235)

Organism: Saccharomyces cerevisiae S288C
EC: 2.3.1.7
Location: Mitochondrion inner membrane; Peripheral membrane protein; Intermembrane side
General function: Involved in acyltransferase activity
Specific function: Involved in the transfer of acetyl-CoA into mitochondria. May also be involved in the metabolism of acetate and of ethanol

## Reactions
(R)-Carnitine + Acetyl-CoA <=> O-acetylcarnitinium + Coenzyme A

## Metabolites
Coenzyme A; L-Carnitine; Acetyl-CoA; L-Acetylcarnitine; S-Adenosyl-L-methionine; (R)-Carnitine; O-acetylcarnitinium

## Gene Ontology
Function: transferase activity, transferring acyl groups other than amino-acyl groups; acyltransferase activity; catalytic activity; transferase activity; transferase activity, transferring acyl groups

## References
PMID 8262985, PMID 7731988, PMID 17761666